Organism: Mus musculus
Source: miRTarBase
Content: experimentally tested microRNA to target interactions; genes are those of the organism named

Weak evidence from HITS-CLIP, PMID 21258322 (1):
Ky

Weak evidence from HITS-CLIP, PMID 23597149 (1):
- Dnase1l3 (deoxyribonuclease 1-like 3)

microRNA: mmu-miR-675-5p
